Carnosine
Mus musculus, Comparative Toxicogenomics Database, MeSH D002336

Carnosine results in increased expression of mRNA:
- Carns1, Cndp1, Slc15a2 (PMID 30485136)

Carnosine results in increased expression of protein:
- Carns1, Cndp1, Slc15a2 (PMID 30485136)

Carnosine results in decreased expression of mRNA:
- Slc31a1, Sp1 (PMID 30485136)

Carnosine results in decreased expression of protein modified form:
- App (PMID 21423579)

Carnosine results in decreased expression of protein:
- Slc31a1 (PMID 30485136)

Interactions in context:
- Carnosine inhibits the reaction [Norepinephrine results in increased expression of ACTA2 mRNA] (PMID 34609854)
- Carnosine inhibits the reaction [ALB protein modified form results in increased expression of AGER mRNA] (PMID 34609854)
- Carnosine inhibits the reaction [ALB protein modified form results in increased expression of AGER protein] (PMID 34609854)
- Carnosine inhibits the reaction [ALB protein modified form results in increased expression of COL3A1 mRNA] (PMID 34609854)
- Carnosine inhibits the reaction [ALB protein modified form results in increased expression of TNF mRNA] (PMID 34609854)
- BMAL1 gene mutant form results in increased abundance of Carnosine (PMID 27056296)
- Carnosine inhibits the reaction [Cadmium Chloride results in increased activity of CASP3 protein] (PMID 19748544)
- Carnosine inhibits the reaction [Cisplatin results in increased expression of and results in increased cleavage of CASP3 protein] (PMID 29191451)
- Carnosine inhibits the reaction [Cisplatin results in increased cleavage of CASP8 protein] (PMID 29191451)
- Carnosine inhibits the reaction [Acetaminophen results in decreased activity of CAT protein] (PMID 19799668)
- Carnosine inhibits the reaction [Cadmium Chloride results in decreased activity of CAT protein] (PMID 19748544)
- Carnosine inhibits the reaction [Cisplatin results in decreased expression of CAT mRNA] (PMID 29191451)
- Carnosine inhibits the reaction [Acetaminophen results in increased expression of CCL2 mRNA] (PMID 19799668)
- Carnosine inhibits the reaction [Acetaminophen results in increased expression of CCL2 protein] (PMID 19799668)
- Carnosine inhibits the reaction [Cisplatin results in increased expression of CCL2 mRNA] (PMID 29191451)
- Carnosine inhibits the reaction [Norepinephrine results in increased expression of COL3A1 mRNA] (PMID 34609854)
- Carnosine inhibits the reaction [Acetaminophen results in increased expression of CRP protein] (PMID 19799668)
- Carnosine inhibits the reaction [Acetaminophen results in increased activity of CYP2E1 protein] (PMID 19799668)
- Carnosine inhibits the reaction [Acetaminophen results in decreased expression of GPX1 mRNA] (PMID 19799668)
- Carnosine inhibits the reaction [Cisplatin results in increased expression of ICAM1 mRNA] (PMID 29191451)
- Carnosine inhibits the reaction [Acetaminophen results in increased expression of IL10 protein] (PMID 19799668)
- Carnosine inhibits the reaction [Cisplatin results in increased expression of IL10 mRNA] (PMID 29191451)
- asiatic acid promotes the reaction [Carnosine inhibits the reaction [Streptozocin results in increased expression of IL1B protein]] (PMID 30802477)
- Carnosine inhibits the reaction [Streptozocin results in increased expression of IL1B protein] (PMID 30802477)
- asiatic acid promotes the reaction [Carnosine inhibits the reaction [Streptozocin results in increased expression of IL6 protein]] (PMID 30802477)
- Carnosine inhibits the reaction [Acetaminophen results in increased expression of IL6 protein] (PMID 19799668)
- Carnosine inhibits the reaction [Streptozocin results in increased expression of IL6 protein] (PMID 30802477)
- Carnosine promotes the reaction [asiatic acid inhibits the reaction [Streptozocin results in increased expression of IL6 protein]] (PMID 30802477)
- [Carnosine co-treated with asiatic acid] inhibits the reaction [Streptozocin results in decreased expression of INS1 protein] (PMID 30802477)
- Carnosine inhibits the reaction [Streptozocin results in decreased expression of INS1 protein] (PMID 30802477)
- [Carnosine co-treated with asiatic acid] inhibits the reaction [Streptozocin results in increased phosphorylation of MAPK8 protein] (PMID 30802477)
- Carnosine inhibits the reaction [Streptozocin results in increased phosphorylation of MAPK8 protein] (PMID 30802477)
- Carnosine inhibits the reaction [Cadmium Chloride results in increased activity of MPO protein] (PMID 19748544)
- Carnosine inhibits the reaction [Cisplatin results in increased expression of NOS2 protein] (PMID 29191451)
- asiatic acid promotes the reaction [Carnosine inhibits the reaction [Streptozocin results in increased activity of PTGS2 protein]] (PMID 30802477)
- Carnosine inhibits the reaction [Streptozocin results in increased activity of PTGS2 protein] (PMID 30802477)
- Carnosine promotes the reaction [asiatic acid inhibits the reaction [Streptozocin results in increased activity of PTGS2 protein]] (PMID 30802477)
- Carnosine inhibits the reaction [Cisplatin affects the localization of RELA protein] (PMID 29191451)
- Carnosine inhibits the reaction [Streptozocin results in increased expression of RELA protein] (PMID 30802477)
- Carnosine promotes the reaction [asiatic acid inhibits the reaction [Streptozocin results in increased expression of RELA protein]] (PMID 30802477)
- Carnosine inhibits the reaction [Norepinephrine results in increased phosphorylation of STAT3 protein] (PMID 34609854)
- asiatic acid promotes the reaction [Carnosine inhibits the reaction [Streptozocin results in increased expression of TNF protein]] (PMID 30802477)
- Carnosine inhibits the reaction [Acetaminophen results in increased expression of TNF mRNA] (PMID 19799668)
- Carnosine inhibits the reaction [Acetaminophen results in increased expression of TNF protein] (PMID 19799668)
- Carnosine inhibits the reaction [Cisplatin results in increased expression of TNF mRNA] (PMID 29191451)
- Carnosine inhibits the reaction [Streptozocin results in increased expression of TNF protein] (PMID 30802477)
- Carnosine promotes the reaction [asiatic acid inhibits the reaction [Streptozocin results in increased expression of TNF protein]] (PMID 30802477)

Effects on cell and tissue processes:
- Carnosine inhibits the reaction [ALB modified form results in increased cell death], in Heart, Fibroblasts, Cells, Cultured (PMID 34609854)
- [Carnosine co-treated with asiatic acid] inhibits the reaction [Streptozocin results in increased cholesterol biosynthetic process], in Plasma (PMID 30802477)
- Carnosine inhibits the reaction [Streptozocin results in increased cholesterol biosynthetic process], in Plasma (PMID 30802477)
- Carnosine inhibits the reaction [[Particulate Matter results in increased negative regulation of telomere maintenance via telomerase] which results in decreased chromosome, telomeric region], in Leukocytes, Mononuclear, Telomere (PMID 40172909)
- Carnosine inhibits the reaction [[Particulate Matter results in increased negative regulation of telomere maintenance via telomerase] which results in decreased chromosome, telomeric region], in Endothelial Progenitor Cells, Telomere (PMID 40172909)
- [Carnosine co-treated with asiatic acid] inhibits the reaction [Streptozocin results in increased drinking behavior] (PMID 30802477)
- Carnosine inhibits the reaction [Streptozocin results in increased drinking behavior] (PMID 30802477)
- [Carnosine co-treated with asiatic acid] inhibits the reaction [Streptozocin results in increased feeding behavior] (PMID 30802477)
- Carnosine inhibits the reaction [Streptozocin results in increased feeding behavior] (PMID 30802477)
- Carnosine inhibits the reaction [Norepinephrine results in increased fibroblast proliferation], in Heart, Fibroblasts, Cells, Cultured (PMID 34609854)
- [2-chloroethyl ethyl sulfide affects metabolic process] which results in decreased abundance of Carnosine, in Plasma (PMID 34534560)
- [2-chloroethyl ethyl sulfide affects metabolic process] which results in increased abundance of Carnosine, in Plasma (PMID 34534560)
- Carnosine inhibits the reaction [[Particulate Matter results in increased negative regulation of telomerase activity] which results in decreased activity of TERT protein], in Endothelial Progenitor Cells, Telomere (PMID 40172909)
- [bisphenol F affects peptide metabolic process] which results in decreased abundance of Carnosine, in Liver (PMID 38685157)
- [Diquat affects peptide metabolic process] which results in decreased abundance of Carnosine, in Kidney (PMID 36851058)
- [Podophyllotoxin affects peptide metabolic process] which results in decreased abundance of Carnosine, in Heart (PMID 39706312)
- asiatic acid promotes the reaction [Carnosine inhibits the reaction [Streptozocin results in increased prostaglandin biosynthetic process]], in Kidney (PMID 30802477)
- asiatic acid promotes the reaction [Carnosine inhibits the reaction [[Streptozocin results in increased prostaglandin biosynthetic process] which results in increased abundance of Dinoprostone]], in Kidney (PMID 30802477)
- Carnosine inhibits the reaction [Streptozocin results in increased prostaglandin biosynthetic process], in Kidney (PMID 30802477)
- Carnosine inhibits the reaction [[Streptozocin results in increased prostaglandin biosynthetic process] which results in increased abundance of Dinoprostone], in Kidney (PMID 30802477)
- Carnosine inhibits the reaction [[Cisplatin affects the localization of RELA protein] which results in increased protein localization to nucleus], in Spleen, Cell Nucleus (PMID 29191451)
- Carnosine inhibits the reaction [Norepinephrine results in increased protein modification process], in Heart, Fibroblasts, Cells, Cultured (PMID 34609854)
- asiatic acid promotes the reaction [Carnosine inhibits the reaction [Streptozocin results in increased reactive oxygen species biosynthetic process]], in Kidney (PMID 30802477)
- Carnosine inhibits the reaction [Streptozocin results in increased reactive oxygen species biosynthetic process], in Kidney (PMID 30802477)
- Carnosine promotes the reaction [asiatic acid inhibits the reaction [Streptozocin results in increased reactive oxygen species biosynthetic process]], in Kidney (PMID 30802477)
- Carnosine inhibits the reaction [[ALB modified form affects reactive oxygen species metabolic process] which results in increased abundance of Reactive Oxygen Species], in Heart, Fibroblasts, Cells, Cultured (PMID 34609854)
- Carnosine inhibits the reaction [[Norepinephrine affects reactive oxygen species metabolic process] which results in increased abundance of Reactive Oxygen Species], in Heart, Fibroblasts, Cells, Cultured (PMID 34609854)
- Carnosine inhibits the reaction [Cisplatin affects tissue homeostasis], in Spleen (PMID 29191451)
- asiatic acid promotes the reaction [Carnosine inhibits the reaction [Streptozocin results in increased triglyceride biosynthetic process]], in Plasma (PMID 30802477)
- Carnosine inhibits the reaction [Streptozocin results in increased triglyceride biosynthetic process], in Plasma (PMID 30802477)
- Carnosine promotes the reaction [asiatic acid inhibits the reaction [Streptozocin results in increased triglyceride biosynthetic process]], in Plasma (PMID 30802477)
